DNA primase small subunit (gene PRIM1, UniProt P49642, HMDBP11899); also called DNA primase 49 kDa subunit, p49

Organism: Homo sapiens
EC: 2.7.7.102
Specific function: DNA primase is the polymerase that synthesizes small RNA primers for the Okazaki fragments made during discontinuous DNA replication.
Domains: DNA_primase_S (PF01896)

Reactions:
reaction R00375 (experimental data)
reaction R00376 (experimental data)
reaction R00377 (experimental data)
reaction R00378 (experimental data)

Associated metabolites:
Deoxyadenosine triphosphate; Pyrophosphate; dGTP; dCTP; Thymidine 5'-triphosphate

Pathways:
DNA replication (map03030); Purine metabolism (map00230); Pyrimidine metabolism (map00240)

Gene Ontology:
Biological process: M/G1 transition of mitotic cell cycle; telomere maintenance via recombination; S phase of mitotic cell cycle; G1/S transition of mitotic cell cycle; telomere maintenance via semi-conservative replication; DNA strand elongation involved in DNA replication; DNA replication initiation
Cellular component: replisome; nucleoplasm
Molecular function: metal ion binding; DNA primase activity